Regulon: XCC2209 regulon
Organism: Xanthomonas axonopodis pv. citri str. 306
Source: RegPrecise 3
Regulator type: Transcription factor
Regulation mode: repressor
Size: 12 genes in 7 operons
Method: comparative genomics reconstruction; positions are relative to the first gene's start codon
Biological process: Sugar utilization
Regulator family: LacI
Regulator locus tag: XAC2313
Regulog: XCC2209 - Xanthomonadales

Regulated operons:
Operon COG5368-ugpB-ugpA-ugpE-COG3408
  Site: AGATGTAATCGATTACACAC at -31 (score 5.9)
  COG5368 (XAC2311): Hypothetical sugar hydrolase
  ugpB (XAC2310): Sugar ABC transporter, periplasmic sugar-binding protein
  ugpA (XAC2309): Sugar ABC transporter, sugar permease protein 1
  ugpE (XAC2308): Sugar ABC transporter, sugar permease protein 2
  COG3408 (XAC2307): Hypothetical sugar binding and hydrolysis protein
Operon COG3137
  Site: TCATGAAATCGCTTTCACCC at -49 (score 5.6)
  COG3137 (XAC0623): Putative salt-induced outer membrane protein
Operon XCC2209-omp
  Sites: ATCTGTAAGCGTTTTCACGC at -106 (score 5.6); GTATGAAAACGCTTACAGTC at -60 (score 5.5)
  XCC2209 (XAC2313): Transcriptional regulator, LacI family
  omp (XAC2312): Putative carbohydrate outer membrane transporter, TonB-dependent
Operon bglX
  Site: CCATGTAAACGTTTTCTCAA at -27 (score 5.8)
  bglX (XAC3869): Beta-glucosidase (EC 3.2.1.21)
Operon PF10947
  Site: TCATGTAAACGTTTACAACT at -32 (score 5.7)
  PF10947 (XAC4357): hypothetical protein
Operon ugpC
  Site: ATGTGAAAACGATTACATGT at -130 (score 5.8)
  ugpC (XAC2072): Multiple sugar ABC transporter, ATP-binding protein
Operon omp2
  Site: GGATGGAATCGATTTCATCG at -118 (score 5.3)
  omp2 (XAC2600): Putative carbohydrate outer membrane transporter, TonB-dependent
